ARHGAP31: pathway-derived functional interactions
Reactome functional interaction network. Organism: Homo sapiens.

- ARHGAP31 acts on [catalysis] RAC1.
- ARHGAP31 is functionally linked, without direction, to [same complex, shared input] RHOU.